One subsystem of Published model iRS1563, a genome-scale metabolic model of Zea mays: 9 reactions and 7 genes.
The model file names no subsystems; reactions are grouped by the subsystem or pathway that their identifiers have in BiGG, VMH, KEGG or MetaCyc, so a group may be only a fragment of its pathway.

1. carbonate hydro-lyase (carbon-dioxide-forming); carbonic acid hydro-lyase
   H2O + CO2 -> H+ + HCO3-  (cytoplasm)
   Genes: ACG24703

2. Cyanate C-N-lyase
   H+ + HCO3- + Cyanate <-> CO2 + Carbamate  (cytoplasm)

3. carbamate hydro-lyase
   Carbamate <-> CO2 + NH3  (cytoplasm)
   Genes: LOC100191282

4. carbonate hydro-lyase (carbon-dioxide-forming); carbonic acid hydro-lyase
   H2O + CO2 -> H+ + HCO3-  (mitochondrion)
   Genes: ACG24703

5. carbonate hydro-lyase (carbon-dioxide-forming); carbonic acid hydro-lyase
   H2O + CO2 -> H+ + HCO3-  (plastid)
   Genes: LOC100191140

6. Nitrile aminohydrolase
   2 H2O + Nitrile <-> NH3 + Carboxylate  (cytoplasm)
   Genes: LOC541682

7. Ammonia:ferredoxin oxidoreductase
   Nitrite + Reduced ferredoxin -> H2O + NH3 + Oxidized ferredoxin  (cytoplasm)
   Genes: LOC100304324 or LOC100282823

8. Ammonia:ferredoxin oxidoreductase
   Nitrite + Reduced ferredoxin -> H2O + NH3 + Oxidized ferredoxin  (plastid)
   Genes: LOC100283993

9. nitrite:NAD+ oxidoreductase; NADH:nitrate oxidoreductase
   H2O + NAD+ + Nitrite <-> NADH + H+ + Nitrate  (cytoplasm)

Genes: ACG24703, LOC100191140, LOC541682, LOC100304324, LOC100282823, LOC100283993, LOC100191282

Subsystem: Nitrogen metabolism